MNXR176035: RXN-11418.c

Reaction: 8-methylthiooctanonitrile oxide (MNXM1105008) + H(+) (MNXM1) + NADPH (MNXM738702) = (E)-8-(methylsulfanyl)octanal oxime (MNXM3521) + NADP(+) (MNXM5) + H2O (WATER)
Mass and charge balanced.
Compounds:
- 8-methylthiooctanonitrile oxide (MNXM1105008; seedM:cpd23401), C9H19NO2S, charge 0, SMILES CSCCCCCCCC[N+](=O)[O-]
- H(+) (MNXM1; mnx:PROTON), H, charge 1, SMILES [H+]
- NADPH (MNXM738702; chebi:57783), C21H26N7O17P3, charge -4, SMILES NC(=O)C1=CN([C@@H]2O[C@H](COP(=O)([O-])OP(=O)([O-])OC[C@H]3O[C@@H](N4C=NC5=C4N=CN=C5N)[C@H](OP(=O)([O-])[O-])[C@@H]3O)[C@@H](O)[C@H]2O)C=CC1
- (E)-8-(methylsulfanyl)octanal oxime (MNXM3521; chebi:134684), C9H19NOS, charge 0, SMILES CSCCCCCCC/C=N/O
- NADP(+) (MNXM5; chebi:58349), C21H25N7O17P3, charge -3, SMILES NC(=O)C1=CC=C[N+]([C@@H]2O[C@H](COP(=O)([O-])OP(=O)([O-])OC[C@H]3O[C@@H](N4C=NC5=C4N=CN=C5N)[C@H](OP(=O)([O-])[O-])[C@@H]3O)[C@@H](O)[C@H]2O)=C1
- H2O (WATER; mnx:WATER), H2O, charge 0, SMILES [H]O[H]

The same reaction in each source database:
- ModelSEED rxn21804 (RXN-11418.c): H2O + NADP + 8-Methylthiooctanaldoxime = NADPH + 2 H+ + 8-methylthiooctanonitrile oxide
- ModelSEED rxn21805 (RXN-11418.v): H2O + NADP + 8-Methylthiooctanaldoxime = NADPH + 2 H+ + 8-methylthiooctanonitrile oxide
